Kinase: Csnk2a1 (casein kinase 2, alpha 1 polypeptide)
Species: Mus musculus
Database: PhosphoSitePlus kinase-substrate dataset
Notation: residue and position, then seven residues on each side, with modifiable residues in lower case

Substrates (78):
- Aatf (apoptosis antagonizing transcription factor): S316 LEMEDyPsFMAkRFA in AATF-Che1 (in vivo and in vitro, human kinase)
- Abcb1b (ATP-binding cassette, sub-family B member 1B): S665 KsPLIRRsIYRsVHR (in vitro, human kinase); S669 IRRsIYRsVHRKQDQ (in vitro, human kinase); S681 QDQERRLsMKEAVDE (in vitro, human kinase)
- Arl13b (ADP-ribosylation factor-like 13B): S328 ALsQQLDsEDEQDQR (in vitro, human kinase)
- Arrb2 (arrestin, beta 2): T383 EFDTNYAtDDDIVFE (in vivo and in vitro, human kinase)
- Ascl1 (achaete-scute family bHLH transcription factor 1): S150 GAANKKMsKVETLRS in HLH (in vivo and in vitro, human kinase)
- Atxn3 (ataxin 3): S29 LLQGEYFsPVELSSI in Josephin (in vivo and in vitro, human kinase)
- Bad (BCL2-associated agonist of cell death): T117 HssyPAGtEEDEGME in Bcl-2_BAD (in vitro, rat kinase)
- Bcr (BCR activator of RhoGEF and GTPase): Y178 ADAEKPFyVNVEFHH (in vivo, human kinase)
- Bid (BH3 interacting domain death agonist): T58 DLEDELQtDGsQAsR in BID (in vitro)
- Bmal1 (basic helix-loop-helix ARNT like 1): S97 RRRDKMNsFIDELAS in HLH (in vitro, human kinase); S97 RRRDKMNsFIDELAS in HLH (in vivo); S90 RRRDKMNsFIDELAS in HLH (in vitro)
- Cacna1a (calcium channel, voltage-dependent, P/Q type, alpha 1A subunit): S2363 AHDAYsEsEDDWC__ (in vivo); S2361 RGAHDAYsEsEDDWC (in vivo)
- Cacybp (calcyclin binding protein): T184 KEKPSYDtEADPSEG in SGS (in vitro)
- Casp9 (caspase 9): S348 SQGRTLDsDSEPDAV in Peptidase_C14 (in vitro)
- Cbx1 (chromobox 1): S89 GGkRKADsDsEDKGE (in vivo, human kinase)
- Cbx5 (chromobox 5): S11 KTKRtADssssEDEE (in vitro); S14 RtADssssEDEEEyV (in vitro); S97 RkssFsNsADDIkSK (in vitro); S12 TKRtADssssEDEEE (in vitro); S13 KRtADssssEDEEEy (in vitro)
- Cdh1 (cadherin 1): S840 LVFDYEGsGsEAAsL in CADH_Y-type_LIR (in vitro, human kinase); S855 ssLNSsEsDQDQDYD in CADH_Y-type_LIR (in vitro, human kinase); S853 sLssLNSsEsDQDQD in CADH_Y-type_LIR (in vitro, human kinase); S842 FDYEGsGsEAAsLss in CADH_Y-type_LIR (in vitro, human kinase); S848 GsEAAsLssLNSsEs in CADH_Y-type_LIR (in vitro, human kinase)
- Cebpb (CCAAT/enhancer binding protein beta): S222 kktVDKLsDEYKMRR in bZIP_2 (in vivo, human kinase)
- Cftr (CF transmembrane conductance regulator): S670 TETLRRFsVDDSSAP in CFTR_R (in vitro, human kinase); S422 SNGDRKHsSDENNVS (in vitro, human kinase); T1467 ITALKEEtEEEVQET (in vitro, human kinase)
- Crem (cAMP responsive element modulator): T110 QVATIAEtDDsADsE (in vitro, human kinase); S156 PKIEEEKsEEEGTPP (in vitro, human kinase)
- Cttn (cortactin): T24 GGADDWEtDPDFVND (in vitro)
- Cux1 (cut-like homeobox 1): S1155 ILGLTQGsVSDLLAR in CUT (in vitro); S972 VLGLSQGsVSDMLSR in CUT (in vitro); S583 VLGLSQGsVSEILAR in CUT (in vitro)
- Dmbt1 (deleted in malignant brain tumors 1): T2073 AFTLGRRtHIDRGQP (in vitro, human kinase)
- Dnmt3a (DNA methyltransferase 3A): S386 LFPACHDsDEsDSGK (in vitro, human kinase); S389 ACHDsDEsDSGKAVE (in vitro, human kinase)
- Dok7 (docking protein 7): S266 DDRSLsssSSEASHs (in vitro, human kinase); S346 GIATGSHssYSGSFS (in vitro, human kinase); S273 sSSEASHsDISASSR (in vitro, human kinase); S347 IATGSHssYSGSFSS (in vitro, human kinase); S264 GGDDRSLsssSSEAS (in vitro, human kinase); S249 EKRLSLLsHSGRPGs (in vitro, human kinase); S265 GDDRSLsssSSEASH (in vitro, human kinase)
- Dzip1 (DAZ interacting protein 1): S714 DTDWTEGsEMDDSDF (in vivo and in vitro, human kinase); S706 FGKSAVKsDTDWTEG (in vivo and in vitro, human kinase); S665 TKTPPFssEEEPDEE (in vivo and in vitro, human kinase); S664 STKTPPFssEEEPDE (in vivo and in vitro, human kinase)
- Fmr1 (fragile X messenger ribonucleoprotein 1): S499 NSEAsNAsETESDHR in FXMRP1_C_core (in vitro, human kinase); S499 NSEAsNAsETESDHR in FXMRP1_C_core (in vivo)
- Foxc2 (forkhead box C2): S124 NSIRHNLsLNECFVK in Forkhead (in vivo and in vitro, human kinase)
- Gap43 (growth associated protein 43): S193 PTEtAEssQAEEEkD in Neuromodulin (in vitro, human kinase); T89 EGDGsAttDAAPAts in Neuromodulin (in vitro, human kinase); T95 ttDAAPAtsPkAEEP in Neuromodulin (in vitro, human kinase); T88 kEGDGsAttDAAPAt in Neuromodulin (in vitro, human kinase); S192 PPTEtAEssQAEEEk in Neuromodulin (in vitro, human kinase)
- Hdac2 (histone deacetylase 2): S394 EDAVHEDsGDEDGED (in vivo)
- Hmga2 (high mobility group AT-hook 2): S101 QETEEtssQEsAEED (in vitro, human kinase); S104 EEtssQEsAEED___ (in vitro, human kinase); T99 PAQETEEtssQEsAE (in vitro, human kinase); S100 AQETEEtssQEsAEE (in vitro, human kinase)
- Hoxb6 (homeobox B6): S214 LLSASQLsAEEEEEK (in vitro, human kinase)
- Hsf1 (heat shock factor 1): T142 DSVTRLLtDVQLMKG (in vivo)
- Hsph1 (heat shock 105kDa/110kDa protein 1): S509 PtEEEDGssLEADME in HSP70 (in vitro, human kinase)
- Ikzf1 (IKAROS family zinc finger 1): T23 ESPPVSDtPDEGDEP (in vitro, human kinase); S293 LSDMPYDsANYEKED (in vitro, human kinase); S101 GSHRDQGsSALSGVG (in vitro, human kinase); S388 REAsPsNsCQDstDt (in vitro, human kinase); S63 NVkVETQsDEENGRA (in vitro, human kinase); S13 GQDMSQVsGKESPPV (in vitro, human kinase); T393 sNsCQDstDtEsNAE (in vitro, human kinase); T23 ESPPVSDtPDEGDEP (in vivo); S293 LSDMPYDsANYEKED (in vivo); S101 GSHRDQGsSALSGVG (in vivo); S13 GQDMSQVsGKESPPV (in vivo)
- Itch (itchy, E3 ubiquitin protein ligase): T425 VNHNTRItQWEDPRS in WW (in vitro, human kinase)
- Klf1 (Kruppel-like transcription factor 1 (erythroid)): T23 TLGQFLDtQEDFLKW in EKLF_TAD1 (in vivo and in vitro)
- Lpin1 (lipin 1): S285 SRPstPKsDsELVSK (in vitro); S287 PstPKsDsELVSKsA (in vitro)
- Lrp6 (low density lipoprotein receptor-related protein 6): S1579 tPRSQYLsAEENYES (in vivo and in vitro)
- M6pr (mannose-6-phosphate receptor, cation dependent): S268 DDQLGEEsEERDDHL in Man-6-P_recep (in vitro, human kinase)
- Med17 (mediator complex subunit 17): S53 RIDFSQGsGsEEEEA (in vivo and in vitro, human kinase)
- Mef2c (myocyte enhancer factor 2C): S59 NKLFQYAsTDMDKVL (in vitro)
- Musk (muscle, skeletal, receptor tyrosine kinase): S680 TVCSLSHsDLSTRAR in PK_Tyr_Ser-Thr (in vitro, human kinase); S697 SPGPPPLsCAEQLCI in PK_Tyr_Ser-Thr (in vitro, human kinase)
- Myb (Myb proto-oncogene, transcription factor): S11 RPRHSIYssDEDDED (in vitro); S12 PRHSIYssDEDDEDI (in vitro)
- Mybpc3 (myosin binding protein C, cardiac): S327 ILRQAPPsEYERIAF in THB (in vitro); S47 VRWQRDGsDItANDK in I-set (in vitro); S72 tLTVRDAsPDDQGSY in I-set (in vitro); S25 SAEVTAGsAAVFEAE in I-set (in vitro); S282 AGAGRRtsDsHEDAG (in vitro); T50 QRDGsDItANDKYGL in I-set (in vitro); T33 AAVFEAEtERSGVMV in I-set (in vitro); S105 APPEkAEsEVAPGAP (in vitro)
- Nefl (neurofilament, light polypeptide): S473 EAKDEPPsEGEAEEE (in vitro, human kinase)
- Nfe2l1 (nuclear factor, erythroid derived 2,-like 1): S497 EGAVGYSsDSETLDL (in vivo, human kinase); S497 EGAVGYSsDSETLDL (in vitro)
- Nfkbia (nuclear factor of kappa light polypeptide gene enhancer in B cells inhibitor, alpha): S293 EESYDTEsEFTEDEL (in vitro)
- Nkx2-5 (NK2 homeobox 5): S163 FKQQRYLsAPERDQL in Homeodomain (in vitro, human kinase)
- Npm1 (nucleophosmin 1): S125 AVEEDAEsEDEDEED (in vitro, human kinase)
- Nr4a1 (nuclear receptor subfamily 4, group A, member 1): S151 STPNFQPsQLSPWDG (in vivo)
- Oaz2 (ornithine decarboxylase antizyme 2): S186 YPLDQNLsDED____ (in vitro, human kinase)
- Odc1 (ornithine decarboxylase, structural 1): S303 VWKEQPGsDDEDESN in Orn_DAP_Arg_deC (in vivo); S303 VWKEQPGsDDEDESN in Orn_DAP_Arg_deC (in vitro, rat kinase)
- Pacsin1 (protein kinase C and casein kinase substrate in neurons 1): S358 QTYATEWsDDEsGNP (in vitro, human kinase)
- Pax3 (paired box 3): S205 APQsDEGsDIDsEPD (in vitro, human kinase); S205 APQsDEGsDIDsEPD (in vitro); S209 DEGsDIDsEPDLPLK (in vitro)
- Pax7 (paired box 7): S201 GNRLDEGsDVEsEPd (in vitro, human kinase)
- Pdx1 (pancreatic and duodenal homeobox 1): S232 EQDCAVtsGEELLAV (in vivo and in vitro, human kinase); T231 PEQDCAVtsGEELLA (in vivo and in vitro, human kinase)
- Pea15a (proliferation and apoptosis adaptor protein 15A): S116 KDIIRQPsEEEIIKL (in vitro, human kinase)
- Per2 (period circadian clock 2): S53 TGRDSQGsDCDDNGK (in vivo and in vitro, human kinase); S693 ETVEDMAsGPEsLDG (in vivo and in vitro, human kinase); S697 DMAsGPEsLDGAAGG (in vitro, human kinase)
- Polr2a (polymerase (RNA) II (DNA directed) polypeptide A): S1616 TPQSPSYsPtsPSYS in RNA_pol_Rpb1_R (in vitro); S1619 SPSYsPtsPSYSPTS in RNA_pol_Rpb1_R (in vitro)
- Pparg (peroxisome proliferator activated receptor gamma): S21 GIsSVDLsVMEDHSH in PPARgamma_N (in vivo, human kinase); S16 WPTNFGIsSVDLsVM in PPARgamma_N (in vivo, human kinase)
- Ppm1a (protein phosphatase 1A, magnesium dependent, alpha isoform): S375 YKNDDtDsAstDDMW (in vitro); S377 NDDtDsAstDDMW__ (in vitro)
- Ppp1r1b (protein phosphatase 1, regulatory inhibitor subunit 1B): S97 NLsENQAsEEEDELG in DARPP-32 (in vivo)
- Pten (phosphatase and tensin homolog): S370 TSVtPDVsDNEPDHY (in vivo)
- Ptprc (protein tyrosine phosphatase receptor type C): S993 SEPEsDEssDDDsDS in Y_phosphatase (in vivo and in vitro); S990 SKESEPEsDEssDDD in Y_phosphatase (in vivo and in vitro); S994 EPEsDEssDDDsDSE in Y_phosphatase (in vivo and in vitro); S998 DEssDDDsDSEETSK in Y_phosphatase (in vivo and in vitro)
- Rela (Rela proto-oncogene, NFKB subunit): S527 SGLPNGLsGDEDFss (in vivo and in vitro, human kinase)
- Rps5 (ribosomal protein S5): S34 DVQINDIsLQDYIAV (in vitro, human kinase); S24 IkLFGkWsTDDVQIN (in vitro, human kinase)
- Sirt1 (sirtuin 1): S649 FHGAEVYsDsEDDVL (in vivo and in vitro, human kinase); S154 NGFHsCEsDDDDRTS (in vivo and in vitro, human kinase); S651 GAEVYsDsEDDVLSS (in vivo and in vitro, human kinase); S683 EEPLEDEsEIEEFYN (in vivo and in vitro, human kinase); S164 DDRTSHAsSSDWTPR (in vivo and in vitro)
- Slc29a1 (solute carrier family 29 (nucleoside transporters), member 1): S254 ETkLDLIskGEEPKG in Nucleoside_tran (in vivo, human kinase)
- Snca (synuclein, alpha): S129 SEAyEMPsEEGYQDY in Synuclein (in vivo)
- Spi1 (Spi-1 proto-oncogene): S148 QsPPLEVsDGEADGL (in vitro)
- Sptan1 (spectrin alpha, non-erythrocytic 1): S1302 TAQRLIQsHPEsAED in Spectrin (in vitro, human kinase)
- Stip1 (stress-induced phosphoprotein 1): S189 LLGVDLGsMDEEEEA (in vitro, human kinase)
- Thra (thyroid hormone receptor alpha): S474 ASSLSSSssDEDTEV (in vitro, human kinase); S475 SSLSSSssDEDTEVF (in vitro, human kinase)
- Tpm1 (tropomyosin 1, alpha): S283 HALNDMtsI______ in Tropomyosin (in vitro, human kinase)
- Trp53 (transformation related protein 53): S389 VkkVGPDsD______ (in vivo and in vitro); S389 VkkVGPDsD______ (in vitro, rat kinase)
- Trpm3 (transient receptor potential cation channel, subfamily M, member 3): S1184 CRWRKHEsDQDERDY (in vivo and in vitro)
- Vamp4 (vesicle-associated membrane protein 4): S30 RNLLEDDsDEEEDFF (in vitro)
- Ywhag (tyrosine 3-monooxygenase/tryptophan 5-monooxygenase activation protein, gamma polypeptide): S235 DNLTLWTsDQQDDDG (in vitro, human kinase)
